# Oligosaccharyltransferase OSTC-I
Organism: Canis lupus familiaris
Source: CORUM 5.0

Subunits:
DAD1
DDOST
KRTCAP2
OSTC
RPN1
RPN2
STT3A